Ligand: BTN1A1
Organism: Homo sapiens
Protein name: Butyrophilin subfamily 1 member A1

Receptors in cell-cell communication lists:
- NEGR1 (Neuronal growth regulator 1): listed by Cellinker (via LIANA), LIANA consensus, NicheNet v2
- TARM1 (T-cell-interacting, activating receptor on myeloid cells protein 1): listed by Cellinker (via LIANA), LIANA consensus, NicheNet v2
- JAML (Junctional adhesion molecule-like): listed by Cellinker (via LIANA), NicheNet v2